Kinetic measurements of one enzymatic reaction
Anabaena sp.: ribonucleoside-diphosphate reductase (EC 1.17.4.1). Source: Adenosylcobalamin-dependent ribonucleotide reductase from the blue-green alga, Anabaena sp. Purification and partial characterization (PMID 6772640).
  - forward direction; activated by dATP; pH 8.2, 35 °C; concentration(dATP) 5e-05 M, Km(CTP) 2e-05 M, concentration(CTP) 0.0001 M, concentration(1,4-Dithiothreitol) 0.04 M
  - forward direction; activated by dATP; rate law Michaelis-Menten; pH 8.2, 35 °C; Km(1,4-Dithiothreitol) 0.022 M, concentration(1,4-Dithiothreitol) 0.04 M, concentration(CTP) 0.0001 M, concentration(dATP) 5e-05 M
  - forward direction; activated by dATP; pH 8.2, 35 °C; concentration(dATP) 5e-05 M, Km(dATP) 1.55e-06 M, concentration(1,4-Dithiothreitol) 0.04 M, concentration(CTP) 0.0001 M

Reaction: CTP + 1,4-Dithiothreitol <-> H2O + dCTP + Oxidized dithiothreitol (SABIO-RK)